MNXR154607: Efflux of AM1Ac-cyclosporine into hepatic vein

Reaction: AM1Ac (cyclosporine) [side 1] = AM1Ac (cyclosporine) [side 2]
Mass and charge balanced. Transport between compartments.
Compounds:
- AM1Ac (cyclosporine) (MNXM744606; biggM:am1accs), C62H109N11O14, charge 0, SMILES CCC1NC(=O)C(C2OC(CC(=O)O)CC2C)N(C)C(=O)C(C(C)C)N(C)C(=O)C(CC(C)C)N(C)C(=O)C(CC(C)C)N(C)C(=O)C(C)NC(=O)C(C)NC(=O)C(CC(C)C)N(C)C(=O)C(C(C)C)NC(=O)C(CC(C)C)N(C)C(=O)CN(C)C1=O

The same reaction in each source database:
- BiGG AM1ACCSitr: AM1Ac (cyclosporine) [endoplasmic reticulum] = AM1Ac (cyclosporine) [cytosol]
- BiGG AM1ACCStev (Efflux of AM1Ac-cyclosporine into hepatic vein): AM1Ac (cyclosporine) [extracellular] = AM1Ac (cyclosporine) [cytosol]
- BiGG EX_am1accs_e (Exchange reaction for AM1Ac-cyclosporine in hepatic vein): AM1Ac (cyclosporine) [model boundary] = AM1Ac (cyclosporine) [extracellular]
- VMH AM1ACCSitr: AM1Ac (cyclosporine) [cytosol] => AM1Ac (cyclosporine) [endoplasmic reticulum]
- VMH AM1ACCStev: AM1Ac (cyclosporine) [cytosol] => AM1Ac (cyclosporine) [extracellular]
